Text mining of the figure suggests these Homo sapiens genes: DROSHA, RAN, AGO2, AN
Text mining of the figure suggests these Mus musculus genes: Drosha, Ran, Ago2

Caption: Model of pri-miRNA processing and localization. In the cotranscriptional pri-miRNA processing pathway, the Microprocessor complex, consisting of Drosha, DGCR8, and other factors (represented as unlabeled circles, see text for examples), is recruited to sites of pri-miRNA synthesis and binds the nascent pri-miRNA. Drosha cleavage releases α ~70-nt pre-miRNA hairpin. Grey partial circles represent exonucleases that are recruited cotranscriptionally to degrade the 5′ and 3′ sequences flanking the former site of the pre-miRNA hairpin. The pre-miRNA is exported to the cytoplasm by the Exportin 5-Ran-GTP complex. In the cytoplasm, Dicer, its cofactor TRBP, and Ago2 recognize the pre-miRNA,, and Dicer cleavage results in a miRNA:miRNA* duplex. The mature miRNA strand is then incorporated into the RISC effector complex, which targets an mRNA to regulate its translational output, or stimulates miRNA-mediated deadenylation and decay. In the alternate pathway, where either Microprocessor binding or action is lacking, nascent pri-miRNAs undergo CPA and are released into the nucleoplasm. Unprocessed polyadenylated pri-miRNAs may then be transported to SC35 foci, degraded in the nucleoplasm, or processed to pre-miRNAs, but with lower efficiency than those processed at transcription sites. In SC35 foci, protein complexes are recycled and then released and recruited to sites of active transcription. Pri-miRNAs that accumulate in SC35 foci undergo surveillance and may be retained or degraded within the domain, or they may be released into the nucleoplasm, followed by degradation or less efficient processing to pre-miRNAs. The inhibitory effects of the ENE and of ribozyme cleavage are indicated.
Paper: Subnuclear compartmentalization of transiently expressed polyadenylated pri-microRNAs. Jan M. Pawlicki, et al. Cell Cycle. ;8(3):345-356. PMC3004524, F4
Pathway figure: Model of pri-miRNA processing and localization
